Inonotus obliquus polysaccharide ameliorates serum profiling in STZ-induced diabetic mice model
Inonotus obliquus polysaccharide ameliorates serum profiling in STZ-induced diabetic mice model. Tanye Xu, et al. BMC Chem. 2021 Dec;15(1):64. PMC8684258, F9

The metabolic pathway network of the pathological processes of diabetes and the intervention of IOP on the molecular levels
